response regulator aspartate phosphatase C
KEGG ortholog K06361
Symbol: rapC
EC: 3.1.-.-

Pathways:
  Quorum sensing (map02024)

Genes in model organisms:
  Bacillus subtilis subsp. subtilis 168: rapC
